Grb2-Sos (Grb2-Sos-SHC)
Signalling relations curated in SPIKE. Organism: Homo sapiens.

- Complex with members: GRB2, SHC1